MNXR184909: (S)-corytuberine synthase

Reaction: (S)-reticuline (MNXM1059) + Reduced flavin (MNXM728242) + O2 (MNXM735438) = (S)-corytuberine (MNXM5395) + Flavin (MNXM729101) + 2 H2O (WATER)
Not balanced or not checked.
Compounds:
- (S)-reticuline (MNXM1059; chebi:57873), C19H24NO4, charge 1, SMILES COC1=CC2=C(C=C1O)[C@H](CC1=CC(O)=C(OC)C=C1)[NH+](C)CC2
- Reduced flavin (MNXM728242; seedM:cpd21035), C12H11N4O2*, charge 0, SMILES [*]N1C2=CC(C)=C(C)C=C2NC2C(=O)NC(=O)N=C21
- O2 (MNXM735438; chebi:15379), O2, charge 0, SMILES O=O
- (S)-corytuberine (MNXM5395; chebi:81200), C19H21NO4, charge 0, SMILES COC1=CC2=C3C(=C1O)C1=C(C=CC(OC)=C1O)C[C@@H]3N(C)CC2
- Flavin (MNXM729101; seedM:cpd11630), C12H9N4O2*, charge 0, SMILES [*]N1C2=CC(C)=C(C)C=C2N=C2C(=O)NC(=O)N=C21
- H2O (WATER; mnx:WATER), H2O, charge 0, SMILES [H]O[H]
EC numbers: 1.14.19.51 ((S)-corytuberine synthase)

The same reaction in each source database:
- ModelSEED rxn43004: O2 + (+)-Reticuline + Reduced flavin = 2 H2O + H+ + Flavin + (S)-Corytuberine
